# Transferred to 1.14.14.107
EC 1.14.13.79
Class: Oxidoreductases > Acting on paired donors, with incorporation or reduction of molecular oxygen > With NADH or NADPH as one donor, and incorporation of one atom of oxygen into the other donor

## Reactions in KEGG
Kaur-16-en-18-oic acid + 3 [Reduced NADPH---hemoprotein reductase] + 3 Oxygen <=> Gibberellin A12 + 3 [Oxidized NADPH---hemoprotein reductase] + 4 H2O (R10067)

## Comment
Transferred entry: ent-kaurenoic acid oxidase. Now EC 1.14.14.107, ent-kaurenoic acid oxidase

## History
EC 1.14.13.79 created 2002, deleted 2018
